Possible Homo sapiens genes, matched automatically to the figure's text: EGFR, KRAS, BRAF, ALK, ROS1, RET, NTRK1, MTOR, PTEN, AXL, CCND1, CCND2, CCNE1, CDK4, TP53, RB1

Caption: EGFR signaling pathway and EGFR-TKIs’ acquired resistance mechanism.
Paper: Molecular Mechanism of EGFR-TKI Resistance in EGFR-Mutated Non-Small Cell Lung Cancer: Application to Biological Diagnostic and Monitoring. Damien Reita, et al. Cancers (Basel). 2021 Oct;13(19):4926. PMC8507869, F3
Pathway figure: Molecular Mechanism of EGFR-TKI Resistance in EGFR-Mutated Non-Small Cell Lung Cancer: Application to Biological Diagnostic and Monitoring
